N5-hydroxyornithine acetyltransferase
KEGG ortholog K22884
Symbol: SIDL
EC: 2.3.1.-

## Reactions catalysed
- N5-Hydroxy-L-ornithine + Acetyl-CoA <=> N5-Acetyl-N5-hydroxy-L-ornithine + CoA (R13749)

## Pathways
- Biosynthesis of various siderophores (map00975)
- Metabolic pathways (map01100)
- Biosynthesis of secondary metabolites (map01110)

## Modules
- Ferricrocin biosynthesis, ornithine => ferricrocin (M01070)

## Cross-references
- COG: COG1670

## References
- Blatzer M et al. SidL, an Aspergillus fumigatus transacetylase involved in biosynthesis of the siderophores ferricrocin and hydroxyferricrocin. Appl Environ Microbiol 77:4959-66 (2011) doi:10.1128/AEM.00182-11
